TUBEROUS SCLEROSIS 1 (disorder)
Organism: Homo sapiens
Source: DisGeNet, disease

Members (2):
- TSC1, TSC2